iECO26_1355: Arginine and Proline Metabolism
Organism: Escherichia coli O26:H11 str. 11368
41 reactions and 40 genes.

reaction | equation | compartment | EC | gene rule | PMID
ACODA: Acetylornithine deacetylase | N2-Acetyl-L-ornithine + H2O → Acetate + Ornithine | cytosol | 3.5.1.16, 3.5.1.14 | argE | -
OCBT: Ornithine carbamoyltransferase | Carbamoyl phosphate + Ornithine ⇌ L-Citrulline + H+ + Phosphate | cytosol | 2.1.3.3 | argI | -
ARGSS: Argininosuccinate synthase | L-Aspartate + ATP + L-Citrulline → AMP + N(omega)-(L-Arginino)succinate + H+ + Diphosphate | cytosol | 6.3.4.5 | argG | -
ARGSL: Argininosuccinate lyase | N(omega)-(L-Arginino)succinate ⇌ L-Arginine + Fumarate | cytosol | 4.3.2.1 | argH | -
ARGDC: Arginine decarboxylase | L-Arginine + H+ → Agmatine + CO2 | cytosol | 4.1.1.19 | adiA | -
AGMT: Agmatinase | Agmatine + H2O → Putrescine + Urea | cytosol | 3.5.3.11 | speB | -
SPMS: Spermidine synthase | S-Adenosylmethioninamine + Putrescine → 5-Methylthioadenosine + H+ + Spermidine | cytosol | 2.5.1.16 | speE | -
MTAN: Methylthioadenosine nucleosidase | 5-Methylthioadenosine + H2O → 5-Methylthio-D-ribose + Adenine | cytosol | 3.2.2.9, 3.2.2.16 | pfs | -
GSPMDS: Glutathionylspermidine synthetase | ATP + Reduced glutathione + Spermidine → ADP + Glutathionylspermidine + H+ + Phosphate | cytosol | 6.3.1.8, 6.3.1.9 | gss | -
GSPMDA: Glutathionylspermidine amidase | Glutathionylspermidine + H2O → Reduced glutathione + Spermidine | cytosol | 3.5.1.-, 3.5.1.78 | gss | -
SPMDAT1: Spermidine acetyltransferase | Acetyl-CoA + Spermidine → N1-Acetylspermidine + Coenzyme A + H+ | cytosol | 2.3.1.57 | speG | -
SPMDAT2: Spermidine acetyltransferase (N8) | Acetyl-CoA + Spermidine → Coenzyme A + H+ + N8-Acetylspermidine | cytosol | 2.6.1.29, 2.3.1.57 | speG | -
PTRCTA: Putrescine Transaminase | 2-Oxoglutarate + Putrescine → 4-Aminobutanal + L-Glutamate | cytosol | 2.6.1.29, 2.6.1.82 | ygjG | -
ABUTD: Aminobutyraldehyde dehydrogenase | 4-Aminobutanal + H2O + Nicotinamide adenine dinucleotide → 4-Aminobutanoate + 2 H+ + Nicotinamide adenine dinucleotide - reduced | cytosol | 1.2.1.19, 1.2.1.3, 1.2.1.- | ydcW | -
ABTA: 4-aminobutyrate transaminase | 4-Aminobutanoate + 2-Oxoglutarate → L-Glutamate + Succinic semialdehyde | cytosol | 2.6.1.19 | gabT or puuE | -
ACGS: N-acetylglutamate synthase | Acetyl-CoA + L-Glutamate → N-Acetyl-L-glutamate + Coenzyme A + H+ | cytosol | 2.3.1.1 | argA | -
ACGK: Acetylglutamate kinase | N-Acetyl-L-glutamate + ATP → N-Acetyl-L-glutamyl 5-phosphate + ADP | cytosol | 2.7.2.8 | argB | -
AGPR: N-acetyl-g-glutamyl-phosphate reductase | N-Acetyl-L-glutamate 5-semialdehyde + Nicotinamide adenine dinucleotide phosphate + Phosphate ⇌ N-Acetyl-L-glutamyl 5-phosphate + H+ + Nicotinamide adenine dinucleotide phosphate - reduced | cytosol | 1.2.1.38 | argC | -
ACOTA: Acetylornithine transaminase | N2-Acetyl-L-ornithine + 2-Oxoglutarate ⇌ N-Acetyl-L-glutamate 5-semialdehyde + L-Glutamate | cytosol | 2.6.1.11 | astC or argD | -
NACODA: N-acetylornithine deacetylase | N-Acetyl-L-glutamate 5-semialdehyde + H2O → Acetate + L-Glutamate 5-semialdehyde | cytosol | - | argE | -
G5SADs: L-glutamate 5-semialdehyde dehydratase (spontaneous) | L-Glutamate 5-semialdehyde → 1-Pyrroline-5-carboxylate + H2O + H+ | cytosol | - | none (spontaneous) | -
P5CD: 1-pyrroline-5-carboxylate dehydrogenase | 1-Pyrroline-5-carboxylate + 2 H2O + Nicotinamide adenine dinucleotide → L-Glutamate + H+ + Nicotinamide adenine dinucleotide - reduced | cytosol | 1.5.1.12, 1.2.1.88 | putA | -
GLU5K: Glutamate 5-kinase | ATP + L-Glutamate → ADP + L-Glutamate 5-phosphate | cytosol | 2.7.2.11 | proB | -
G5SD: Glutamate-5-semialdehyde dehydrogenase | L-Glutamate 5-phosphate + H+ + Nicotinamide adenine dinucleotide phosphate - reduced → L-Glutamate 5-semialdehyde + Nicotinamide adenine dinucleotide phosphate + Phosphate | cytosol | 1.2.1.41 | proA | -
UNK3: 2-keto-4-methylthiobutyrate transamination | 2-keto-4-methylthiobutyrate + L-Glutamate → 2-Oxoglutarate + L-Methionine | cytosol | 2.6.1.57, 2.6.1.5 | tyrB | -
SOTA: Succinylornithine transaminase | 2-Oxoglutarate + N2-Succinyl-L-ornithine → L-Glutamate + N2-Succinyl-L-glutamate 5-semialdehyde | cytosol | 2.6.1.81 | astC | -
SGSAD: Succinylglutamic semialdehyde dehydrogenase | H2O + Nicotinamide adenine dinucleotide + N2-Succinyl-L-glutamate 5-semialdehyde → 2 H+ + Nicotinamide adenine dinucleotide - reduced + N2-Succinyl-L-glutamate | cytosol | 1.2.1.71 | astD | -
SGDS: Succinylglutamate desuccinylase | H2O + N2-Succinyl-L-glutamate → L-Glutamate + Succinate | cytosol | 3.5.1.96 | astE | -
P5CR: Pyrroline-5-carboxylate reductase | 1-Pyrroline-5-carboxylate + 2 H+ + Nicotinamide adenine dinucleotide phosphate - reduced → Nicotinamide adenine dinucleotide phosphate + L-Proline | cytosol | 1.5.1.2 | proC | -
PROD2: Proline dehydrogenase | Flavin adenine dinucleotide oxidized + L-Proline → 1-Pyrroline-5-carboxylate + Flavin adenine dinucleotide reduced + H+ | cytosol | 1.5.-.-, 1.5.99.8 | putA | -
GHBDHx: Gamma-hydroxybutyrate dehydrogenase (NADH) | H+ + Nicotinamide adenine dinucleotide - reduced + Succinic semialdehyde ⇌ Gamma-hydroxybutyrate + Nicotinamide adenine dinucleotide | cytosol | 1.1.1.61 | yihU | -
SSALx: Succinate-semialdehyde dehydrogenase (NAD) | H2O + Nicotinamide adenine dinucleotide + Succinic semialdehyde → 2 H+ + Nicotinamide adenine dinucleotide - reduced + Succinate | cytosol | 1.2.1.16, 1.2.1.24 | yneI | -
SSALy: Succinate-semialdehyde dehydrogenase (NADP) | H2O + Nicotinamide adenine dinucleotide phosphate + Succinic semialdehyde → 2 H+ + Nicotinamide adenine dinucleotide phosphate - reduced + Succinate | cytosol | 1.2.1.79, 1.2.1.16 | gabD or yneI | -
AST: Arginine succinyltransferase | L-Arginine + Succinyl-CoA → Coenzyme A + H+ + N2-Succinyl-L-arginine | cytosol | 2.3.1.109 | astA | -
SADH: Succinylarginine dihydrolase | 2 H2O + 2 H+ + N2-Succinyl-L-arginine → CO2 + 2 Ammonium + N2-Succinyl-L-ornithine | cytosol | 3.5.3.23 | astB | -
ORNDC: Ornithine Decarboxylase | H+ + Ornithine → CO2 + Putrescine | cytosol | 4.1.1.17 | speC | -
ADMDC: Adenosylmethionine decarboxylase | S-Adenosyl-L-methionine + H+ → S-Adenosylmethioninamine + CO2 | cytosol | 4.1.1.50 | speD | -
APCS: Aminopropylcadaverine synthase | 1,5-Diaminopentane + S-Adenosylmethioninamine → 5-Methylthioadenosine + H+ + N-3-aminopropyl-1,5-diaminopentane | cytosol | 2.5.1.16 | speE | -
ARGDCpp: Arginine decarboxylase | L-Arginine + H+ → Agmatine + CO2 | periplasm | 4.1.1.19 | speA | -
AMPTASEPG: Aminopeptidase (pro-gly) | H2O + L-Prolinylglycine → Glycine + L-Proline | cytosol | - | pepA or pepD or pepB or pepN | -
CBPS: Carbamoyl-phosphate synthase (glutamine-hydrolysing) | 2 ATP + L-Glutamine + H2O + Bicarbonate → 2 ADP + Carbamoyl phosphate + L-Glutamate + 2 H+ + Phosphate | cytosol | 6.3.5.5 | carA and carB | -